Organism: Arabidopsis thaliana
Source: AraCyc PMN 17

Steps:
1. geranylgeranyl pyrophosphate => (-)-ent-copalyl pyrophosphate (EC 5.5.1.13)
   enzyme: ent-copalyl diphosphate synthase, encoded by CPS (AT4G02780); evidence: PMID 12805613, 7994182. Note: The Arabidopsis thaliana ga1 mutants are male-sterile dwarfs whose mutant phenotypes can be restored by application of exogenous gibberellin (GA). These mutants contain reduced levels of GAs and the ent-kaurene synthase activity in cell-free preparations from ga1 mutants is very low compared to wild-type. The functional study of the CPS (GA1) demonstrated that the protein encoded by this gene has ent-kaurene synthase A activity, which is responsible for the conversion of geranylgeranyl diphosphate (GGPP) into ent-kaurene biosynthesis intermediate: copalyl diphosphate (CPP) [PMID 7994182]. The gene was expressed in E.coli where it was shown to convert GGPP into CPP.
2. (-)-ent-copalyl pyrophosphate => pyrophosphate + ent-kaurene (EC 4.2.3.19)
   enzyme: ent-kaurene synthase, encoded by KS1 (AT1G79460); evidence: PMID 11722763, 9536043, 12805613. Note: The Arabidopsis thaliana ga2-1 mutant is a non-germinating, extreme dwarf whose mutant phenotypes is similar to that observed for the strong ga1 alleles and can be restored by exogenous application of ent-kaurene [PMID 9536043]. Cell-free preparations from ga2 mutant siliques lack ent-kaurene synthase activity. The functional study of the KS1 gene (also known as GA2) demonstrated that the protein (AtKS1) encoded by this gene has ent-kaurene synthase B activity, which is responsible for the conversion of copalyl diphosphate (CPP) into ent-kaurene [PMID 9536043]. The gene was expressed in E.coli where it was shown to convert a significant amount of CPP into ent-kaurene [PMID 9536043].
3. ent-kaurene + dioxygen + a reduced [NADPH-hemoprotein reductase] => ent-kaurenol + H2O + an oxidized [NADPH-hemoprotein reductase] (EC 1.14.13.78)
   enzyme: ent-kaurene oxidase, encoded by GA3 (AT5G25900); evidence: PMID 11722763, 9671797, 9952446. Note: The Arabidopsis GA3 gene was expressed in yeast and shown to encode for an enzyme (KO, ent-kaurene oxidase) catalyzing the three steps of the gibberellin biosynthesis pathway from ent-kaurene to ent-kaurenoic acid (KA) [PMID 9952446]. Those three steps, involving the sequential triple hydroxylation of the same carbon position (C-19 methyl group), go as follows: ent-kaurene to ent-kaurenol (step1) to ent-kaurenal (step2) to KA (step3).
4. ent-kaurenol + a reduced [NADPH-hemoprotein reductase] + dioxygen => ent-kaurenal + an oxidized [NADPH-hemoprotein reductase] + H2O (EC 1.14.13.78)
   enzyme: ent-kaurene oxidase, encoded by GA3 (AT5G25900); evidence: PMID 11722763, 9671797, 9952446. Note: The Arabidopsis GA3 gene was expressed in yeast and shown to encode for an enzyme (KO, ent-kaurene oxidase) catalyzing the three steps of the gibberellin biosynthesis pathway from ent-kaurene to ent-kaurenoic acid (KA) [PMID 9952446]. Those three steps, involving the sequential triple hydroxylation of the same carbon position (C-19 methyl group), go as follows: ent-kaurene to ent-kaurenol (step1) to ent-kaurenal (step2) to KA (step3).
5. ent-kaurenal + a reduced [NADPH-hemoprotein reductase] + dioxygen => ent-kaur-16-en-19-oate + an oxidized [NADPH-hemoprotein reductase] + H2O + H+ (EC 1.14.13.78)
   enzyme: ent-kaurene oxidase, encoded by GA3 (AT5G25900); evidence: PMID 11722763, 9671797, 9952446. Note: The Arabidopsis GA3 gene was expressed in yeast and shown to encode for an enzyme (KO, ent-kaurene oxidase) catalyzing the three steps of the gibberellin biosynthesis pathway from ent-kaurene to ent-kaurenoic acid (KA) [PMID 9952446]. Those three steps, involving the sequential triple hydroxylation of the same carbon position (C-19 methyl group), go as follows: ent-kaurene to ent-kaurenol (step1) to ent-kaurenal (step2) to KA (step3).
6. ent-kaur-16-en-19-oate + dioxygen + a reduced [NADPH-hemoprotein reductase] => ent-7α-hydroxykaur-16-en-19-oate + H2O + an oxidized [NADPH-hemoprotein reductase] (EC 1.14.13.79)
   enzyme: ent-kaurenoate oxidase, encoded by KAO1 (AT1G05160); evidence: PMID 11172076. Note: The Arabidopsis KAO1 gene was expressed in yeast and shown to encode for an enzyme (KAO, ent-kaurenoic acid oxidase) catalyzing the three steps of the gibberellin biosynthesis pathway from ent-kaurenoic acid to GA12 [PMID 11172076]. Those three steps, involving the sequential triple hydroxylation at carbon positions C-7 and C-6, go as follows: KA to ent-7α-hydroxy kaurenoic acid (7OH-KA) (step1) to GA12-aldehyde (step2) to GA12 (step3). KAO1, heterologously expressed in yeast was shown to convert KA to 7OH-KA and GA12; GA12-aldehyde was not detected but, when used as a substrate, was converted to GA12 [PMID 11172076]. This C-7 enzyme belongs to the superfamily of CYP88A cytochrome P450s. The enzyme has not been purified to homogeneity for kinetic studies.
   enzyme: ent-kaurenoate oxidase, encoded by KAO2 (AT2G32440); evidence: PMID 11172076. Note: The Arabidopsis KAO2 gene was expressed in yeast and shown to encode for an enzyme (KAO, ent-kaurenoic acid oxidase) catalyzing the three steps of the gibberellin biosynthesis pathway from ent-kaurenoic acid (KA) to GA12 [PMID 11172076]. Those three steps, involving the sequential triple hydroxylation at carbon positions C-7 and C-6, go as follows: KA to ent-7α-hydroxy kaurenoic acid (7OH-KA) (step1) to GA12-aldehyde (step2) to GA12 (step3). KAO2, heterologously expressed in yeast was shown to convert KA to 7OH-KA and GA12; GA12-aldehyde was not detected [PMID 11172076]. This C-7 oxidase belongs to the superfamily of CYP88A cytochrome P450s. The enzyme has not been purified to homogeneity for kinetic studies.
7. ent-7α-hydroxykaur-16-en-19-oate + a reduced [NADPH-hemoprotein reductase] + dioxygen => gibberellin A12-aldehyde + an oxidized [NADPH-hemoprotein reductase] + H2O (EC 1.14.13.79)
   enzyme: ent-kaurenoate oxidase, encoded by KAO1 (AT1G05160); evidence: PMID 11172076. Note: The Arabidopsis KAO1 gene was expressed in yeast and shown to encode for an enzyme (KAO, ent-kaurenoic acid oxidase) catalyzing the three steps of the gibberellin biosynthesis pathway from ent-kaurenoic acid to GA12 [PMID 11172076]. Those three steps, involving the sequential triple hydroxylation at carbon positions C-7 and C-6, go as follows: KA to ent-7α-hydroxy kaurenoic acid (7OH-KA) (step1) to GA12-aldehyde (step2) to GA12 (step3). KAO1, heterologously expressed in yeast was shown to convert KA to 7OH-KA and GA12; GA12-aldehyde was not detected but, when used as a substrate, was converted to GA12 [PMID 11172076]. This C-7 enzyme belongs to the superfamily of CYP88A cytochrome P450s. The enzyme has not been purified to homogeneity for kinetic studies.
   enzyme: ent-kaurenoate oxidase, encoded by KAO2 (AT2G32440); evidence: PMID 11172076. Note: The Arabidopsis KAO2 gene was expressed in yeast and shown to encode for an enzyme (KAO, ent-kaurenoic acid oxidase) catalyzing the three steps of the gibberellin biosynthesis pathway from ent-kaurenoic acid (KA) to GA12 [PMID 11172076]. Those three steps, involving the sequential triple hydroxylation at carbon positions C-7 and C-6, go as follows: KA to ent-7α-hydroxy kaurenoic acid (7OH-KA) (step1) to GA12-aldehyde (step2) to GA12 (step3). KAO2, heterologously expressed in yeast was shown to convert KA to 7OH-KA and GA12; GA12-aldehyde was not detected [PMID 11172076]. This C-7 oxidase belongs to the superfamily of CYP88A cytochrome P450s. The enzyme has not been purified to homogeneity for kinetic studies.
8. gibberellin A12-aldehyde + a reduced [NADPH-hemoprotein reductase] + dioxygen => gibberellin A12 + an oxidized [NADPH-hemoprotein reductase] + H2O + H+ (EC 1.14.13.79)
   enzyme: ent-kaurenoate oxidase, encoded by KAO1 (AT1G05160); evidence: PMID 11172076. Note: The Arabidopsis KAO1 gene was expressed in yeast and shown to encode for an enzyme (KAO, ent-kaurenoic acid oxidase) catalyzing the three steps of the gibberellin biosynthesis pathway from ent-kaurenoic acid to GA12 [PMID 11172076]. Those three steps, involving the sequential triple hydroxylation at carbon positions C-7 and C-6, go as follows: KA to ent-7α-hydroxy kaurenoic acid (7OH-KA) (step1) to GA12-aldehyde (step2) to GA12 (step3). KAO1, heterologously expressed in yeast was shown to convert KA to 7OH-KA and GA12; GA12-aldehyde was not detected but, when used as a substrate, was converted to GA12 [PMID 11172076]. This C-7 enzyme belongs to the superfamily of CYP88A cytochrome P450s. The enzyme has not been purified to homogeneity for kinetic studies.
   enzyme: ent-kaurenoate oxidase, encoded by KAO2 (AT2G32440); evidence: PMID 11172076. Note: The Arabidopsis KAO2 gene was expressed in yeast and shown to encode for an enzyme (KAO, ent-kaurenoic acid oxidase) catalyzing the three steps of the gibberellin biosynthesis pathway from ent-kaurenoic acid (KA) to GA12 [PMID 11172076]. Those three steps, involving the sequential triple hydroxylation at carbon positions C-7 and C-6, go as follows: KA to ent-7α-hydroxy kaurenoic acid (7OH-KA) (step1) to GA12-aldehyde (step2) to GA12 (step3). KAO2, heterologously expressed in yeast was shown to convert KA to 7OH-KA and GA12; GA12-aldehyde was not detected [PMID 11172076]. This C-7 oxidase belongs to the superfamily of CYP88A cytochrome P450s. The enzyme has not been purified to homogeneity for kinetic studies.

Genes (5): GA1, GA2, GA3, CYP88A3, KAO2

Pathway name: superpathway of gibberellin GA₁₂ biosynthesis

Identifier: PWY-5053
Pathway class: Gibberellin and Gibberellin Precursor Biosynthesis
Sub-pathways: gibberellin A₁₂ biosynthesis; ent-kaurene biosynthesis I
Linked pathways: geranylgeranyl pyrophosphate -> geranylgeranyl pyrophosphate biosynthesis; gibberellin A12 -> gibberellin biosynthesis III (early C-13 hydroxylation) -> gibberellin biosynthesis II (early C-3 hydroxylation) -> gibberellin biosynthesis I (non C-3, non C-13 hydroxylation)
